A KEGG ortholog group

[Reactions catalysed]
ATP + Long-chain fatty acid + CoA <=> AMP + Diphosphate + Long-chain acyl-CoA (R00390)
ATP + Hexadecanoic acid + CoA <=> AMP + Palmitoyl-CoA + Diphosphate (R01280)

[Pathways]
Fatty acid biosynthesis (map00061)
Fatty acid degradation (map00071)
Metabolic pathways (map01100)
Fatty acid metabolism (map01212)
Quorum sensing (map02024)
PPAR signaling pathway (map03320)
Peroxisome (map04146)
Peroxisome - yeast (map04149)
Ferroptosis (map04216)
Thermogenesis (map04714)
Adipocytokine signaling pathway (map04920)

[Modules]
beta-Oxidation, acyl-CoA synthesis (M00086)

[Diseases]
X-linked intellectual developmental disorder (H00480)
Congenital diarrhea (H01174)

[Functional classification]
KEGG Orthology (KO) > Brite Hierarchies > Protein families: metabolism > Lipid biosynthesis proteins
KEGG Orthology (KO) > Brite Hierarchies > Protein families: signaling and cellular processes > Exosome
Enzymes > 6. Ligases > 6.2  Forming carbon-sulfur bonds > 6.2.1  Acid-thiol ligases > 6.2.1.3  this ortholog
Lipid biosynthesis proteins > Acyl-CoA ligase > Long/very long chain acyl-CoA ligase
Exosome > Exosomal proteins > Exosomal proteins of breast milk
Exosome > Exosomal proteins > Exosomal proteins of breast cancer cells

Name of this ortholog: long-chain-fatty-acid---CoA ligase
KEGG ortholog K01897
Symbol: ACSL, fadD
EC: 6.2.1.3

[Genes in model organisms]
Homo sapiens (human): ACSL1, ACSL3, ACSL4, ACSL6, ACSL5
Mus musculus (house mouse): Acsl1, Acsl6, Acsl5, Acsl4, Acsl3
Drosophila melanogaster (fruit fly): CG3961, Acsl
Caenorhabditis elegans (nematode): acs-17, acs-2, acs-4, acs-16, acs-15, acs-18, acs-3, acs-13, acs-5
Saccharomyces cerevisiae (budding yeast): FAA2, FAA3, FAA4, FAA1
Arabidopsis thaliana (thale cress): LACS2, LACS3, LACS9, LACS8, LACS1, LACS6, AAE16, AT4G11030, AAE15, LACS4, LACS7
Escherichia coli K-12 MG1655: fadD
Bacillus subtilis subsp. subtilis 168: yhfL, lcfA
Rattus norvegicus (rat): Acsl4, Acsl3, Acsl6, Acsl1, Acsl5
Danio rerio (zebrafish): acsl2, acsl4b, acsl4a, acsl1b, acsl5, acsl1a, acsl3b, acsl6, acsl3a
Schizosaccharomyces pombe (fission yeast): lcf1, lcf2
Oryza sativa japonica (Japanese rice): 4324180, 4324393, 4334764, 4337714, 4338395, 4340187, 4349764, 4349889, 4350728, 4351483, 4351610
Mycobacterium tuberculosis H37Rv: fadD15
Pseudomonas aeruginosa PAO1: PA1617, fadD1, fadD2
Synechocystis sp. PCC 6803: slr1609

[Cross-references]
COG: COG0318 COG1022
GO: 0004467
TC: 4.C.1.1

[References]
Black PN et al. Cloning, sequencing, and expression of the fadD gene of Escherichia coli encoding acyl coenzyme A synthetase. J Biol Chem 267:25513-20 (1992) PMID:1460045
